Hydrochloric acid + Hydroquinone + Glutathione disulfide <=> Chlorohydroquinone + 2 Glutathione
KEGG reaction R05267

Equation:
Hydrochloric acid + Hydroquinone + Glutathione disulfide <=> Chlorohydroquinone + 2 Glutathione

Compounds:
- Glutathione (C00051, C10H17N3O6S)
- Glutathione disulfide (C00127, C20H32N6O12S2)
- Hydroquinone (C00530, C6H6O2)
- Hydrochloric acid (C01327, HCl)
- Chlorohydroquinone (C06601, C6H5ClO2)

Substrate-product pairs:
- Glutathione / Glutathione disulfide (RC00011)
- Hydroquinone / Chlorohydroquinone (RC00949)

Pathways:
- Chlorocyclohexane and chlorobenzene degradation (map00361)
- Metabolic pathways (map01100)
- Microbial metabolism in diverse environments (map01120)

Enzymes:
- (EC 2.5.1.-)

Orthologs:
- 2,5-dichlorohydroquinone reductive dechlorinase (linD, K15239)

Comment:
- 2,5-dichlorohydroquinone reductive dehalogenase; LinD

Cross-references:
- RHEA: 53019
